Increased Pro-inflammatory mediators leads to Increase, Hepatic stellate cell activation
Key event relationship 1764, AOP-Wiki
Upstream event: Increased Pro-inflammatory mediators
Downstream event: Increase, Hepatic stellate cell activation

Taxa (evidence): human (high), rat (high)
Life stages: All life stages (high)
Sex: Unspecific (high)

Part of:
- Protein Alkylation leading to Liver Fibrosis (AOP 38)

Description:
HSC Initiation is associated with rapid gene induction resulting from paracrine stimulation by inflammatory cells and injured hepatocytes . Also Kupffer cell infiltration and activation play a prominent role in HSC activation.[Li et al., 2008]
Lymphocytes, especially CD4 T-helper (Th) lymphocytes, help orchestrate the host response via cytokine production and can differentiate into Th1 and Th2 subsets. In general, Th1 cells produce cytokines promoting cell-mediated immunity, including interferon (IFN)-γ, TNF, and interleukin (IL)-2. Th2 cells produce IL-4, IL-5, IL-6, and IL-13 and promote humoral immunity. Results from previous experimental models imply that Th2 lymphocytes favor fibrogenesis in liver injury over Th1 lymphocytes. [Shi et al., 1997] However, recent studies of Wynn [Wynn,2004] suggest that more than two T-cell subsets underlying a highly complex, orchestrated response are involved, and they also provide us a more important paradigm for how these intersecting pathways may regulate fibrosis. In animal models, IL-13 has emerged as a key mediator because it increases TGF-β1 and MMP expression by macrophages, whereas IL-4 has a limited role. One study examined the activity of IL-13 in cultured HSCs and suggested that IL-4 and IL-13 directly affect HSCs by increasing collagen production and suppressing HSC proliferation. [Sugimoto et al., 2005]
Leukocytes recruited to the liver during injury join with Kupffer cells in producing compounds that modulate HSC behavior
Transforming growth factor beta 1 (TGF-β1) is the most potent fibrogenic factor for hepatic stellate cells (HSCs). In response to TGF-β1, HSCs activate into myofibroblast-like cells, producing type I, III and IV collagen, proteoglycans like biglycan and decorin, glycoproteins like laminin, fibronectin, tenascin and glycosaminoglycan. [Kisseleva and Brenner, 2007] In the further course of events activated HSCs themselves express TGF-β1. TGF-β1 induces its own mRNA to sustain high levels in local sites of liver injury. The effects of TGF-β1 are mediated by intracellular signalling via Smad proteins. Smads 2 and 3 are stimulatory whereas Smad 7 is inhibitory. Smad1/5/8, MAP kinase and PI3 kinase are further signalling pathways in different cell types for TGF-β1 effects. [Parsons et al., 2007] Concomitant with increased TGF-β production, HSC increase production of collagen. Connective tissue growth factor (CTGF) is a profibrogenic peptide induced by TGF-β, that stimulates the synthesis of collagen type I and fibronectin and may mediate some of the downstream effects of TGF-β. It is upregulated during activation of HSC, suggesting that its expression is another determinant of a fibrogenic response to TGF-β. [Williams et al.,2000] During fibrogenesis, tissue and blood levels of active TGF-β are elevated and overexpression of TGF-β1 in transgenic mice can induce fibrosis. Additionally, experimental fibrosis can be inhibited by anti-TGF-β treatments with neutralizing antibodies or soluble TbRs (TGF-β receptors). [Qi et al., 1999]

Biological plausibility:
There is good understanding and broad acceptance of this KER. [Kisseleva and Brenner, 2007; Williams et al., 2000; Qi et al., 1999; Gressner et al., 2002; Kolios et al., 2006; Bataller and Brenner, 2005; Guo and Friedman, 2007; Brenner, 2009; Kaimori et al., 2007; Kershenobich Stalnikowitz and Weissbrod, 2003; Li et al., 2008; Matsuoka and Tsukamoto, 1990; Kisseleva and Brenner, 2008; Poli, 2000; Parsons et al., 2007; Friedman, 2008; Liu et al., 2006]

Empirical evidence:
It is difficult to get experimental evidence in vitro for TGF-β1-induced HSC activation because HSCs undergo spontaneous activation when cultured on plastic; nevertheless qualitative empirical evidence for temporal and incidence concordance for this KER exists. Czaja et al could prove that treatment of cultured hepatic cells with TGF-β1 increased type I pro-collagen mRNA levels 13-fold due to post-transcriptional gene regulation. Tan et al. discovered that short TGF-β1 pulses can exert long-lasting effects on fibroblasts. HSCs activated in culture do not fully reproduce the changes in gene expression observed in vivo. De Minicis et al investigated gene expression changes in 3 different models of HSC activation and compared gene expression profiles in culture (mice HSCs in co-culture with KCs) and in vivo and did not find a proper correlation. [Czaja et al., 1989; Tan et al., 2013; Yin et al., 2013; De Minicis et al., 2007]

Taxonomic applicability:
Human [Kolios et al., 2006; Guo and Friedman, 2007]
Rat [Dooley et al., 2000]

References:
- Bataller, R. and D.A. Brenner (2005), Liver Fibrosis, J.Clin. Invest, vol. 115, no. 2, pp. 209-218.
- Brenner, D.A. (2009), Molecular Pathogenesis of Liver Fibrosis, Trans Am Clin Climatol Assoc, vol. 120, pp. 361–368.
- Czaja, M.J. et al. (1989), In vitro and in vivo association of transforming growth factor-beta 1 with hepatic fibrosis, J Cell Biol, vol. 108, no. 6, pp. 2477-2482.
- De Minicis, S. et al. (2007), Gene expression profiles during hepatic stellate cell activation in culture and in vivo, Gastroenterology, vol. 132, no. 5, pp. 1937-1946.
- Dooley, S. et al. (2000), Modulation of transforming growth factor b response and signaling during transdifferentiation of rat hepatic stellate cells to myofibroblasts,Hepatology, vol. 31, no. 5, pp. 1094-1106.
- Friedman, S.L. (2008), Mechanisms of Hepatic Fibrogenesis, Gastroenterology, vol. 134, no. 6, pp. 1655–1669.
- Gressner , A.M. et al. (2002), Roles of TGF-β in hepatic fibrosis. Front Biosci, vol. 7, pp. 793-807.
- Guo, J. and S. L. Friedman (2007), Hepatic fibrogenesis, Semin Liver Dis, vol. 27, no. 4, pp. 413-426.
- Jing-Ting Li, Zhang-Xiu Liao, Jie Ping, Dan Xu, and Hui Wang, Molecular mechanism of hepatic stellate cell activation and antifi brotic therapeutic strategies, J Gastroenterol 2008; 43:419–428
- Kaimori, A. et al. (2007), Transforming growth factor-beta1 induces an epithelial-to-mesenchymal transition state in mouse hepatocytes in vitro, J Biol Chem, vol. 282, no. 30, pp. 22089-22101.
- Kershenobich Stalnikowitz, D. and A.B. Weissbrod (2003), Liver Fibrosis and Inflammation. A Review, Annals of Hepatology, vol. 2, no. 4, pp.159-163.
- Kisseleva T and Brenner DA, (2008), Mechanisms of Fibrogenesis, Exp Biol Med, vol. 233, no. 2, pp. 109-122.
- Kisseleva, T. and Brenner, D.A. (2007), Role of hepatic stellate cells in fibrogenesis and the reversal of fibrosis, Journal of Gastroenterology and Hepatology, vol. 22, Suppl. 1; pp. S73–S78.
- Kolios, G., V. Valatas and E. Kouroumalis (2006), Role of Kupffer cells in the pathogenesis of liver disease, World J.Gastroenterol, vol. 12, no. 46, pp. 7413-7420.
- Li, Jing-Ting et al. (2008), Molecular mechanism of hepatic stellate cell activation and antifibrotic therapeutic strategies, J Gastroenterol, vol. 43, no. 6, pp. 419–428.
- Liu, Xingjun et al. (2006), Therapeutic strategies against TGF-beta signaling pathway in hepatic fibrosis. Liver Int, vol.26, no.1, pp. 8-22.
- Matsuoka, M. and H. Tsukamoto, (1990), Stimulation of hepatic lipocyte collagen production by Kupffer cell-derived transforming growth factor beta: implication for a pathogenetic role in alcoholic liver fibrogenesis, Hepatology, vol. 11, no. 4, pp. 599-605.
- Parsons, C.J., M.Takashima and R.A. Rippe (2007), Molecular mechanisms of hepatic fibrogenesis. J Gastroenterol Hepatol, vol. 22, Suppl.1, pp. S79-S84.
- Poli, G. (2000), Pathogenesis of liver fibrosis: role of oxidative stress, Mol Aspects Med, vol. 21, no. 3, pp. 49 – 98.
- Qi Z et al. (1999), Blockade of type beta transforming growth factor signaling prevents liver fibrosis and dysfunction in the rat, Proc Natl Acad Sci USA, vol. 96, no. 5, pp. 2345-2349.
- Shi Z, Wakil AE, Rockey DC. Strain-specifi c differences in mouse hepatic wound healing are mediated by divergent T helper cytokine responses. Proc Natl Acad Sci USA 1997;94:10663–8.
- Sugimoto R, Enjoji M, Nakamuta M, Ohta S, Kohjima M, Fukushima M, et al. Effect of IL-4 and IL-13 on collagen production in cultured LI90 human hepatic stellate cells. Liver Int 2005;25:420–8.
- Tan, A.B. et al. (2013), Cellular re- and de-programming by microenvironmental memory: why short TGF-β1 pulses can have long effects, Fibrogenesis Tissue Repair, vol. 6, no. 1, p. 12.
- Williams, E.J. et al. (2000), Increased expression of connective tissue growth factor in fibrotic human liver and in activated hepatic stellate cells, J Hepatol, vol. 32, no. 5, pp. 754-761.
- Wynn TA. Fibrotic disease and the T(H)1/T(H)2 paradigm. Nat Rev Immunol 2004;4:583–94.
- Yin, C. et al. (2013), Hepatic stellate cells in liver development, regeneration, and cancer, J Clin Invest, vol. 123, no. 5, pp. 1902–1910.